Pathway figure: Metabolic pathways for fatty acid and acetate utilization
Paper: Peroxisomes and sexual development in fungi. Leonardo Peraza-Reyes, et al. Front Physiol. 2013;4:244. PMC3764329, F2
Candidate Homo sapiens genes, from OCR of the figure and alias matching: CAT, CS, HLA-DRB1

Caption: Metabolic pathways for fatty acid and acetate utilization. Triacylglycerides, which accumulate inside of lipid droplets, are converted to fatty acids and transferred to peroxisomes for catabolism. Fatty acids are converted to acetyl-coenzyme A (-CoA) by the fatty acid β-oxidation pathway. In ascomycete yeasts like Saccharomyces cerevisiae, the β-oxidation pathway is exclusively peroxisomal (Hiltunen et al., ; Shen and Burger, ). However, in most other fungi, this pathway occurs in peroxisomes and mitochondria (Maggio-Hall and Keller, ; Boisnard et al., ; Shen and Burger, ; Kretschmer et al., ,; Patkar et al., ) (only the peroxisomal pathway is illustrated). The anaplerotic glyoxylate cycle then allows the conversion of acetyl-CoA to four-carbon dicarboxylic acids by bypassing the decarboxylation reactions of the tricarboxylic acid (TCA) cycle (note that two reactions can feed acetyl-CoA into the glyoxylate cycle, asterisks). The glyoxylate shunt intermediates can replenish the TCA cycle or serve as precursors for gluconeogenesis (shuttling between compartments of some intermediates, such as malate and oxaloacetate, is not illustrated). The glyoxylate cycle consists of five enzymatic reactions, of which three are shared with the TCA cycle. Depending on the fungal lineage, these three enzymatic steps (blue font) can take place in peroxisomes, mitochondria or the cytosol (except for citrate synthase, for which no cytosolic form has been described so far). In contrast, the specific enzymes of the glyoxylate cycle, isocitrate lyase and malate synthase (red font), are typically peroxisomal (Kunze et al., ; Hynes, ; Strijbis and Distel, ). The most notable exception is S. cerevisiae, which harbors cytosolic isocitrate lyase (Taylor et al., ). Peroxisomal β-oxidation-produced acetyl-CoA can also be transferred to mitochondria for energy generation via TCA cycle. This transport depends on the interconversion of acetyl-CoA and acetyl-carnitine by carnitine acetyl-CoA transferases (green font). Acetyl-carnitine can then be imported into mitochondria by an acyl-carnitine carrier protein (Strijbis and Distel, ). Fatty acyl-CoA β-oxidation intermediates may also be transferred to mitochondria for further β-oxidation and acetyl-CoA generation within mitochondria (not shown). Cytosolic acetyl-CoA, which can be produced from C2 compounds, can also be transferred via acetyl-carnitine to mitochondria and peroxisomes for metabolism via the TCA and glyoxylate cycles. Only relevant enzymes are shown, abbreviations are as follows: ACO, aconitase; CAT, carnitine acetyltransferase; CS, citrate synthase; FUM, fumarase; IDH, isocitrate dehydrogenase; IL, isocitrate lyase; KDH, α-ketoglutarate dehydrogenase; MDH, malate dehydrogenase; MS, malate synthase; SCS, succinyl CoA synthetase; SDH, succinate dehydrogenase.
